Receptor: SLC7A11
Organism: Homo sapiens
Protein name: Cystine/glutamate transporter

Ligands in cell-cell communication lists:
- Ceftriaxone: listed by MetaLinksDB; metabolite activation; score 912
- L-Cysteine: listed by MEBOCOST; metabolite transporter; PMID 33000412